PFK1 (SGD:S000003472)
GO-CAM causal activity model. Organism: Saccharomyces cerevisiae S288C.

Annotated activities:
- PFK1 has mRNA 3'-UTR binding; input CLN3 [direct assay: PMID 41816908]
- PFK1 has mRNA 3'-UTR binding; input BUB3 [direct assay: PMID 41816908]
- PFK1 has mRNA 5'-UTR binding; input CLN3 [direct assay: PMID 41816908]
- PFK1 has mRNA CDS binding; input CLN3 [direct assay: PMID 41816908]
- PFK1 acts in glycolytic process [direct assay, genetic interaction, mutant phenotype: PMID 2965996, PMID 3000145]
- PFK1 acts in regulation of intracellular pH [mutant phenotype: PMID 24860096]
- PFK1 has ribosome binding [direct assay: PMID 41816908]
Other statements:
- PFK1 (contributes to 6-phosphofructokinase activity) [genetic interaction: PMID 3007939]
- PFK1 (contributes to 6-phosphofructokinase activity) [mutant phenotype: PMID 3007939]
- PFK1 (located in cytoplasm) [high throughput direct assay: PMID 11914276]
- PFK1 (located in cytoplasm) [high throughput direct assay: PMID 22842922]
- PFK1 (located in mitochondrion) [direct assay: PMID 16962558]
- PFK1 (part of 6-phosphofructokinase complex) [direct assay: PMID 21241708]
- PFK1 (part of 6-phosphofructokinase complex) [direct assay: PMID 4271029]
- PFK1 (part of 6-phosphofructokinase complex) [direct assay: PMID 6231961]